Ascarylose
KEGG compound C22244
Also called: 3,6-Dideoxy-L-arabino-hexopyranose

Properties
Formula: C6H12O4
Exact mass: 148.0736
Mol weight: 148.16

Classification
Nucleotide sugars [br08020.html] > Monosaccharides vs nucleotides

Cross-references
PubChem: 405226435
